mmu-miR-669b-5p
Mus musculus, miRTarBase

Content: experimentally tested microRNA to target interactions; genes are those of the organism named

Repressed targets with strong evidence (1):
- Arg1 (arginase, liver): Microarray, qRT-PCR, Quantitative proteomic approach, Western blot; PMID 19878148

Weak evidence from HITS-CLIP, PMID 19536157 (2):
Sfrp1, Shisa6

Weak evidence from HITS-CLIP, PMID 21258322 (5):
Ankrd34b Erich5 Med16 Nav1 Rp2

Weak evidence from HITS-CLIP, PMID 23142080 (3):
Fam227a Pacsin1 Prkd3

Weak evidence from HITS-CLIP, PMID 23597149 (5):
- Pgm5 (phosphoglucomutase 5)
- Ssr1 (signal sequence receptor, alpha)
- Barhl2 (BarH like homeobox 2)
- Uncx (UNC homeobox)
- Zscan29 (zinc finger SCAN domains 29)

Weak evidence from HITS-CLIP, PMID 25083871 (49):
- 5730455P16Rik (RIKEN cDNA 5730455P16 gene)
- Abl2 (ABL proto-oncogene 2, non-receptor tyrosine kinase)
- Ago4 (argonaute RISC catalytic subunit 4)
- Arhgef2 (Rho/Rac guanine nucleotide exchange factor 2)
- Asb7 (ankyrin repeat and SOCS box-containing 7)
- Atp2b2 (ATPase, Ca++ transporting, plasma membrane 2)
- Btg1 (BTG anti-proliferation factor 1)
- Ccdc167 (coiled-coil domain containing 167)
- Cdh2 (cadherin 2)
- Cdh4 (cadherin 4)
- Cep97 (centrosomal protein 97)
- Ddx39b (DEAD box helicase 39b)
- Diaph2 (diaphanous related formin 2)
- Efna5 (ephrin A5)
- Eif2s2 (eukaryotic translation initiation factor 2 subunit 2 beta)
- Gm5347 (predicted gene 5347)
- Gnal (guanine nucleotide binding protein, alpha stimulating, olfactory type)
- Gprc5c (G protein-coupled receptor, family C, group 5, member C)
- Gtf2h2 (general transcription factor II H, polypeptide 2)
- Kcnj2 (potassium inwardly-rectifying channel, subfamily J, member 2)
- Mau2 (MAU2 sister chromatid cohesion factor)
- Mettl9 (methyltransferase like 9)
- Mfhas1 (malignant fibrous histiocytoma amplified sequence 1)
- Mmp11 (matrix metallopeptidase 11)
- Ms4a6c (membrane-spanning 4-domains, subfamily A, member 6C)
- Mthfd2 (methylenetetrahydrofolate dehydrogenase (NAD+ dependent), methenyltetrahydrofolate cyclohydrolase)
- Mttp (microsomal triglyceride transfer protein)
- Ncoa7 (nuclear receptor coactivator 7)
- Pigh (phosphatidylinositol glycan anchor biosynthesis, class H)
- Pik3r3 (phosphoinositide-3-kinase regulatory subunit 3)
- Ppp2r5e (protein phosphatase 2, regulatory subunit B', epsilon)
- Prkab2 (protein kinase, AMP-activated, beta 2 non-catalytic subunit)
- Ptprg (protein tyrosine phosphatase receptor type G)
- Rab8b (RAB8B, member RAS oncogene family)
- Rem1 (rad and gem related GTP binding protein 1)
- Rfx3 (regulatory factor X, 3 (influences HLA class II expression))
- Rnf150 (ring finger protein 150)
- Rprd2 (regulation of nuclear pre-mRNA domain containing 2)
- Rufy2 (RUN and FYVE domain-containing 2)
- Rundc3b (RUN domain containing 3B)
- Sertad2 (SERTA domain containing 2)
- Six6 (sine oculis-related homeobox 6)
- Sppl2a (signal peptide peptidase like 2A)
- Ttk (Ttk protein kinase)
- Wdr43 (WD repeat domain 43)
- Xcr1 (chemokine (C motif) receptor 1)
- Xrn2 (5'-3' exoribonuclease 2)
- Zbtb35 (zinc finger and BTB domain containing 35)
- Zfp111 (zinc finger protein 111)
